AT1G75960, AMP-dependent synthetase and ligase family protein (Arabidopsis thaliana)

Lipid-related gene in the LIPID MAPS Proteome Database (LMP010962). Gene ID 843929. UniProt Q9LQS1.

Synonyms: T4O12.18; T4O12_18
Alternate names: AMP-dependent synthetase and ligase family protein
EC Number: 6.2.1.-
Function: May act as an acid--thiol ligase that activates carboxylic acids by forming acyl-CoAs. {ECO:0000250}.
Similarity: Belongs to the ATP-dependent AMP-binding enzyme family. {ECO:0000305}.
Tissue Specificity: Expressed at low levels in roots, leaves, stems, flowers and developing seeds. {ECO:0000269 PubMed:12805634}.
BioCyc pathways: benzoate biosynthesis I (CoA-dependent, beta-oxidative); benzoate degradation II (aerobic and anaerobic)
GO function: ligase activity (IEA)
GO process: fatty acid metabolic process (IEA)
Domains: AMP-binding enzyme C-terminal domain; AMP-binding, conserved site; AMP-dependent synthetase/ligase